Equation: L-xylono-1,4-lactone + H2O = L-xylonate + H(+)
Left side:
- L-xylono-1,4-lactone: CHEBI:18118; formula C5H8O5, charge 0; SMILES O=C1O[C@@H](CO)[C@@H](O)[C@@H]1O
- H2O [water]: CHEBI:15377; formula H2O, charge 0; SMILES O
Right side:
- L-xylonate: CHEBI:28146; formula C5H9O6, charge -1; SMILES O=C([O-])[C@@H](O)[C@H](O)[C@@H](O)CO
- H(+) [hydron]: CHEBI:15378; formula H, charge 1; SMILES [H+]
Reaction SMILES (left to right): O=C1O[C@@H](CO)[C@@H](O)[C@@H]1O.[H]O[H]>>O=C([O-])[C@@H](O)[C@H](O)[C@@H](O)CO.[H+]
Status: approved, chemically balanced.

Enzymes curated in Swiss-Prot (3 proteins, 3 organisms):
- Burkholderia ambifaria (strain ATCC BAA-244 / DSM 16087 / CCUG 44356 / LMG 19182 / AMMD) (Burkholderia cepacia (strain AMMD)): Bamb_1224 (Q0BGE1; experimental; PMID:23214453)
- Burkholderia multivorans (strain ATCC 17616 / 249): BMULJ_04915 (A0A0H3KNC4; experimental; PMID:23214453)
- Pseudoalteromonas atlantica (strain T6c / ATCC BAA-1087): Patl_0798 (P0DX22; experimental; PMID:23214453)

Literature: PMID:23214453

Enzyme classification: EC 3.1.1.120, L-fucono-1,5-lactonase
Rhea entry RHEA:75227.
